A KEGG ortholog group

## Reactions catalysed
  20alpha-Hydroxy-4-pregnen-3-one + NAD+ <=> Progesterone + NADH + H+ (R02207)
  20alpha-Hydroxy-4-pregnen-3-one + NADP+ <=> Progesterone + NADPH + H+ (R02209)
  17alpha,20alpha-Dihydroxypregn-4-en-3-one + NADP+ <=> 17alpha-Hydroxyprogesterone + NADPH + H+ (R03325)
  1,2-Dihydronaphthalene-1,2-diol + NADP+ <=> Naphthalene-1,2-diol + NADPH + H+ (R07015)
  5alpha-Pregnan-20alpha-ol-3-one + NADP+ <=> 5alpha-Pregnane-3,20-dione + NADPH + H+ (R08958)
  5alpha-Pregnane-3alpha,20alpha-diol + NADP+ <=> Allopregnanolone + NADPH + H+ (R08959)
  4-(N-Nitrosomethylamino)-1-(3-pyridyl)-1-butanone + NADPH + H+ <=> 4-(Methylnitrosamino)-1-(3-pyridyl)-1-butanol + NADP+ (R09420)

## Pathways
  Steroid hormone biosynthesis (map00140)
  Metabolism of xenobiotics by cytochrome P450 (map00980)
  Metabolic pathways (map01100)
  Chemical carcinogenesis - reactive oxygen species (map05208)

## Functional classification
  Enzymes > 1. Oxidoreductases > 1.1  Acting on the CH-OH group of donors > 1.1.1  With NAD+ or NADP+ as acceptor > 1.1.1.149  20alpha-hydroxysteroid dehydrogenase
  Enzymes > 1. Oxidoreductases > 1.1  Acting on the CH-OH group of donors > 1.1.1  With NAD+ or NADP+ as acceptor > 1.1.1.357  3alpha-hydroxysteroid 3-dehydrogenase
  Enzymes > 1. Oxidoreductases > 1.3  Acting on the CH-CH group of donors > 1.3.1  With NAD+ or NADP+ as acceptor > 1.3.1.20  trans-1,2-dihydrobenzene-1,2-diol dehydrogenase

Name of this ortholog: 20alpha/3alpha-hydroxysteroid dehydrogenase / dihydrodiol dehydrogenase
KEGG ortholog K00212
Symbol: AKR1C1
EC: 1.1.1.149, 1.1.1.357, 1.3.1.20

## Genes in model organisms
  Homo sapiens (human): AKR1C1
  Mus musculus (house mouse): Akr1c21
  Rattus norvegicus (rat): Akr1c2, Akr1c1

## Cross-references
  GO: 0047006 0047115

## References
  Deyashiki Y et al. Molecular cloning of two human liver 3 alpha-hydroxysteroid/dihydrodiol dehydrogenase isoenzymes that are identical with chlordecone reductase and bile-acid binder. Biochem J 299 ( Pt 2):545-52 (1994) PMID:8172617
  Higaki Y et al. Selective and potent inhibitors of human 20alpha-hydroxysteroid dehydrogenase (AKR1C1) that metabolizes neurosteroids derived from progesterone. Chem Biol Interact 143-144:503-13 (2003) doi:10.1016/S0009-2797(02)00206-5
